gle1 (ZFIN:ZDB-GENE-040831-4)
GO-CAM causal activity model. Organism: Danio rerio.

Annotated activities:
- gle1 acts causally upstream of or within Schwann cell differentiation [PMID 26921650]
- gle1 acts causally upstream of or within Schwann cell proliferation [PMID 26921650]
- gle1 acts causally upstream of or within poly(A)+ mRNA export from nucleus [PMID 26921650]
- gle1 acts causally upstream of or within neuron development [PMID 25343993]
- gle1 acts causally upstream of or within epithelial cilium movement involved in determination of left/right asymmetry [PMID 28035044]